EC 2.7.9.1: pyruvate, phosphate dikinase (BRENDA) (part 2 of 8)

Natural substrates and products:
- Entamoeba histolytica lacks Krebs cycle and oxidative phosphorylation enzymes, and adopts the exclusive way of ATP synthesis through glycolytic pathway. PPDK is the key enzyme essential for the glycolytic pathway in most common and perilous parasite Entamoeba histolytica; Entamoeba histolytica [Stephen 2008]
- central domain transports phosphoryl-groups between two distant catalytic sites located on the N-terminal and C-terminal sites, description of ability to catalyze the ATP/phosphate partial reaction by central domain and N-terminal domain of PPDK as independent recombinant proteins; [Clostridium] symbiosum [Lin 2006]
- differing functions of PPDK in C4 versus C3 plants, C4 PPDK regulatory proteins are involved in regulation of PPDK, mechanism, overview; Zea mays [Chastain 2008]
- differing functions of PPDK in C4 versus C3 plants, PPDK activity in C3 chloroplasts is light-regulated via reversible phosphorylation of an active-site Thr residue by the C3 PPDK regulatory proteins, most unusual bifunctional protein kinase /protein phosphatase, mechanism, overview. AtRP1 is chloroplast-targeted in predominant in greening and green tissues and organs, while AtRP2 is cytosol-localized mainly in seeds and pollen, overview; Arabidopsis thaliana [Chastain 2008]
- diphosphate-dependent glycolysis; Streblomastix strix, Trichomonas vaginalis [Slamovits 2006]
- functions in glycolytic pathway; [Clostridium] symbiosum [South 1975]
- involved in C4 dicarboxylic acid pathway in plant; Zea mays [Sugiyama 1973]
- specific late-stage accumulation of the pyruvate orthophosphate dikinase, it plays a critical rolein the starch-protein balance through inorganic pyrophosphate-dependent restriction of ADP-glucose synthesis in addition to its usually reported influence on the alanine-aromatic amino acid synthesis balance, overview; Zea mays [Mechin 2007]
- the cytosolic PPDK functions in rice to modulate carbon metabolism during grain filling; Oryza sativa [Kang 2005]
- the filarial parasite Brugia malayi lacks pyruvate kinase and instead utilizes the enzyme pyruvate phosphate dikinase, PPDK. The reversible reaction catalyzed by PPDK occurs in three steps, where the outcome depends on the organism glycolysis and ATP formation, or PEP synthesis; Brugia malayi [Raverdy 2008]
- AMP + phosphoenolpyruvate + diphosphate -> ATP + pyruvate + phosphate (synthesis of ATP is not thermodynamically favorable in trophozoites of Entamoeba histolytica); Entamoeba histolytica [Varela-Gomez 2004]
- AMP + phosphoenolpyruvate + diphosphate <=> ATP + pyruvate + phosphate; Zea mays, [Clostridium] symbiosum, Miscanthus x giganteus, Microbispora rosea subsp. aerata, Trypanosoma cruzi [Mechin 2007, Lim 2007, Wang 2008, Yoshino 2009, Gonzalez-Marcano 2016]
- AMP + phosphoenolpyruvate + diphosphate <=> ATP + pyruvate + phosphate (the Opaque-2 gene has regulatory function in metabolic pathways, mutation of Opaque-2 affects PPDK activity, overview); Zea mays [Prioul 2008]
- AMP + phosphoenolpyruvate + diphosphate <=> ATP + pyruvate + phosphate (the enzyme is dependent on AMP in the phosphotransfer networks); Pseudomonas fluorescens, Pseudomonas fluorescens ATCC 13525 [Appanna 2016]
- AMP + phosphoenolpyruvate + diphosphate <=> ATP + pyruvate + phosphate (the enzyme likely works in the direction of pyruvate production. PPDK is a central enzyme in the metabolism of glycosome by providing a link between glycolysis fatty acid oxidation and biosynthetic diphosphate-producing pathways. PPDK seems to replace diphosphatase in its classical thermodynamic role of displacing the equilibrium of diphosphate-producing reactions, as well as in its role of eliminating the toxic diphosphate); Trypanosoma cruzi [Acosta 2004]
- ATP + pyruvate + phosphate -> AMP + phosphoenolpyruvate + diphosphate; Flaveria bidentis, Flaveria brownii, Flaveria pringlei, Flaveria trinervia [Ohta 2004, Minges 2017a, Minges 2017c]
- ATP + pyruvate + phosphate -> AMP + phosphoenolpyruvate + diphosphate (C4 acid cycle enzyme); Zea mays [Haines 2005]
- ATP + pyruvate + phosphate -> AMP + phosphoenolpyruvate + diphosphate (PPDK catalyzes the generation of five ATP molecules from pyruvate by pyrophosphate-dependent glycolysis and offers a potential selective advantage); Giardia intestinalis [Feng 2008]
- ATP + pyruvate + phosphate -> AMP + phosphoenolpyruvate + diphosphate (essential enzyme of C4 photosynthetic pathway); Flaveria trinervia [Minges 2017b]
- ATP + pyruvate + phosphate -> AMP + phosphoenolpyruvate + diphosphate (key enzyme in the photosynthesis of C4 plants); Manihot esculenta, Manihot esculenta Crantz [Wang 2018]
- ATP + pyruvate + phosphate -> AMP + phosphoenolpyruvate + diphosphate (loses activity below about 12°C by dissociation of the tetramer, considered as one possible cause of the reduction of the photosynthetic rate of maize at low temperatures); Zea mays [Ohta 2004]
- ATP + pyruvate + phosphate -> AMP + phosphoenolpyruvate + diphosphate (rate-limiting enzyme of C4 acid cycle); Zea mays [Doyle 2005]
- ATP + pyruvate + phosphate <=> AMP + phosphoenolpyruvate + diphosphate; Zea mays, Entamoeba histolytica, Brugia malayi, Trypanosoma brucei, Giardia intestinalis, Pseudomonas fluorescens, Pseudomonas fluorescens ATCC 13525, Trypanosoma evansi, Trypanosoma evansi TEVA 1, Trypanosoma cruzi, Brucella abortus, Brucella abortus 2308, [Clostridium] symbiosum, Oryza sativa Japonica Group [Motti 2007, Stephen 2008, Raverdy 2008, Feng 2014, Alhasawi 2016, Rivero 2016, Gonzalez-Marcano 2016, Zuniga-Ripa 2014, Wu 2013, Wang 2015, Chen 2014, Jiang 2016, Zhang 2014]
- ATP + pyruvate + phosphate <=> AMP + phosphoenolpyruvate + diphosphate (C4 photosynthesis, late-stage accumulation of PPDK supports involvement in the starch-protein balance through restriction of ADP-glucose synthesis in dependence of diphosphate, role by influencing the balance of alanine-aromatic amino acid synthesis); Zea mays [Mechin 2007]
- ATP + pyruvate + phosphate <=> AMP + phosphoenolpyruvate + diphosphate (PPDK functions in the glycolytic direction with production of ATP in the glycosomes); Trypanosoma brucei, Trypanosoma brucei EATRO1125.T7T and 427 90-13 [Deramchia 2014]
- ATP + pyruvate + phosphate <=> AMP + phosphoenolpyruvate + diphosphate (activity strictly and reversibly regulated by light); Zea mays [Chastain 2003]
- ATP + pyruvate + phosphate <=> AMP + phosphoenolpyruvate + diphosphate (enzyme activity has implication in the regulation of gluconeogenesis and carbohydrate oxidation); Komagataeibacter xylinus [Benziman 1975]
- ATP + pyruvate + phosphate <=> AMP + phosphoenolpyruvate + diphosphate (permits the incorporation of pyruvate into carbohydrates in the light in Crassulacean acid metabolism); Kalanchoe delagoensis, Sedum prealtum [Kluge 1971]
- ATP + pyruvate + phosphate <=> AMP + phosphoenolpyruvate + diphosphate (the enzyme enables the organism to conserve the energy residing in the diphosphate resulting from protein and glycogen synthesis); Entamoeba histolytica [Reeves 1968]

Substrates and products:
- coupled assay method with lactate dehydrogenase; Trypanosoma cruzi [Gonzalez-Marcano 2016]
- diphosphate-dependent glycolysis, pyruvate kinase (PK) replaced by pyrophosphate-dependent pyruvate phosphate dikinase (PPDK); Streblomastix strix, Trichomonas vaginalis [Slamovits 2006]
- swiveling domain mechanism in pyruvate phosphate dikinase, upon detachment from the His domain, the two nucleotide-binding subdomains undergo a hinge motion that opens the active-site cleft, the nucleotide-binding domain undergoes a conformational transition upon binding of Mg2+, ATP, and phosphate, overview; [Clostridium] symbiosum [Lim 2007]
- 2',3'-dideoxyadenosine 5'-triphosphate + pyruvate + phosphate <=> ?; [Clostridium] symbiosum [Ye 2001]
- 2'-dAMP + phosphoenolpyruvate + diphosphate -> 2'-dATP + pyruvate + phosphate; [Clostridium] symbiosum [Ye 2001]
- 2'-dATP + pyruvate + phosphate <=> ?; [Clostridium] symbiosum [Ye 2001]
- 3'-dATP + pyruvate + phosphate <=> ?; [Clostridium] symbiosum [Ye 2001]
- AMP + phosphoenolpyruvate + diphosphate -> ATP + pyruvate + phosphate (ordered steady-state mechanism, uni uni bi bi ping-pong mechanismsequential kinetic mechanism between AMP and pyrophosphate, phosphate is released before ATP); Entamoeba histolytica [Varela-Gomez 2004]
- AMP + phosphoenolpyruvate + diphosphate <=> ATP + pyruvate + phosphate; Zea mays, Pseudomonas fluorescens, Pseudomonas fluorescens ATCC 13525 [Prioul 2008, Chastain 2011, Appanna 2016]
- AMP + phosphoenolpyruvate + diphosphate <=> ATP + pyruvate + phosphate (PPDK catalyzes the reversible conversion of phosphoenolpyruvate, AMP, and phosphate to pyruvate and ATP, phosphoryl group transfer between PEP and His455, structure and mechanism, overview); [Clostridium] symbiosum [Lim 2007]
- AMP + phosphoenolpyruvate + diphosphate <=> ATP + pyruvate + phosphate (diphosphate released by DNA polymerase is converted to ATP by pyruvate phosphate dikinase, PPDK); Microbispora rosea [Arakawa 2008]
- ATP + PPDK central domain construct of residues 381-512 (Cent-I) + phosphate -> ?; [Clostridium] symbiosum [Lin 2006]
- ATP + PPDK N-terminal domain construct of residues 1-340 (Tem-340) + phosphate -> ?; [Clostridium] symbiosum [Lin 2006]
- ATP + PPDK N-terminal domain construct of residues 1-553 (Tem340-Cent-I) + phosphate -> ?; [Clostridium] symbiosum [Lin 2006]
- ATP + pyruvate + arsenate -> ? (the rate of phosphoenolpyruvate formation in the presence of arsenate is 65% lower than that obtained with phosphate); Komagataeibacter xylinus [Benziman 1975]
- ATP + pyruvate + arsenate => ?; Zea mays, Arundinaria sp. [Hatch 1975]
- ATP + pyruvate + phosphate -> AMP + phosphoenolpyruvate + diphosphate; Entamoeba histolytica, Giardia intestinalis, Zea mays, Arundinaria sp., Propionibacterium freudenreichii subsp. shermanii, Komagataeibacter xylinus, [Clostridium] symbiosum, Kalanchoe delagoensis, Sedum prealtum, Triticum aestivum, Hordeum vulgare, Avena sativa, Secale cereale, Oryza sativa, Setaria italica, Avena fatua, Hordeum murinum, Acetobacter aceti, Flaveria trinervia, Rhodospirillum rubrum, Rhodospirillum rubrum S-1, Flaveria bidentis, Flaveria brownii, Roseobacter denitrificans OCh 114, Arabidopsis thaliana, Mesembryanthemum crystallinum, Manihot esculenta, Manihot esculenta Crantz [Reeves 1968, Saavedra Lira 1992, Hrdy 1993, Salahas 1990, Hatch 1975, Cooper 1974, Goss 1982, Yoshida 1978, Michaels 1978, Sugiyama 1973, Kluge 1971, Meyer 1982, Shirahashi 1978, Schwitzguebel 1979, Jenkins 1985, Moskovitz 1978, Michaels 1975, Sugiyama 1977, Meyer 1978, Rosche 1990, Ernst 1986, Nakamoto 1987, Ohta 1997, Saavedra-Lira 1998, Hiltpold 1999]
- ATP + pyruvate + phosphate -> AMP + phosphoenolpyruvate + diphosphate; further papers [Saavedra 2005, Doyle 2005, Ohta 2004, Feng 2008, Swingley 2007, Taylor 2010, Trejo-Tellez 2010, Wang 2018, Minges 2017b]
- ATP + pyruvate + phosphate -> AMP + phosphoenolpyruvate + diphosphate (HPO42- is the substrate); Zea mays [Nakamoto 1990]
- ATP + pyruvate + phosphate -> AMP + phosphoenolpyruvate + diphosphate (activity with UTP, GTP and CTP is 1-3% of the activity with ATP); Zea mays [Hatch 1975]
- ATP + pyruvate + phosphate -> AMP + phosphoenolpyruvate + diphosphate (dAMP can replace ATP but with 20% of the activity); [Clostridium] symbiosum [Milner 1975]
- ATP + pyruvate + phosphate -> AMP + phosphoenolpyruvate + diphosphate (specificity is strictly restricted to adenine nucleotides); [Clostridium] symbiosum, Propionibacterium freudenreichii subsp. shermanii [South 1975, Milner 1975]
- ATP + pyruvate + phosphate -> AMP + phosphoenolpyruvate + diphosphate (structural asymmetries and nucleotide binding states in the enzyme dimer support an alternate binding change mechanism); Flaveria trinervia [Minges 2017c]
- ATP + pyruvate + phosphate <=> AMP + phosphoenolpyruvate + diphosphate; [Clostridium] symbiosum, Sinorhizobium meliloti, Zea mays, Oryza sativa, Arabidopsis thaliana, Trypanosoma brucei, Trypanosoma brucei EATRO1125.T7T and 427 90-13 [Carroll 1994, Xu 1995, Osteras 1997, Chastain 2000, Chastain 2003, Nakanishi 2005, Lin 2006, Ohta 2006, Mechin 2007, Chastain 2006, Chastain 2011, Astley 2011, Deramchia 2014]
- ATP + pyruvate + phosphate <=> AMP + phosphoenolpyruvate + diphosphate (GTP, CTP, ITP or TTP cannot replace ATP in the reaction with pyruvate; product: GDP, CMP and ADP cannot replace AMP in the reverse reaction); Komagataeibacter xylinus [Benziman 1975]
- ATP + pyruvate + phosphate <=> AMP + phosphoenolpyruvate + diphosphate (active site residues are Lys21, Arg91, Asp323, Glu325 and Gln337); Entamoeba histolytica [Stephen 2008]
- ATP + pyruvate + phosphate <=> AMP + phosphoenolpyruvate + diphosphate (bidirectional activity, preference for catabolic reaction, DELTA G +9.9 kJ/mole); Thermoproteus tenax [Tjaden 2006]
- ATP + pyruvate + phosphate <=> AMP + phosphoenolpyruvate + diphosphate (different substrate concentrations for PPDK inhibition assay, pyruvate (40, 80, 160, 320, 480, and 720 micromol), ATP (20, 40, 60, 120, 240, and 480 micromol), and phosphate (0.3, 0.6, 1.2, 1.8, 2.7, and 4.32 mM)); Zea mays [Motti 2007]
- ATP + pyruvate + phosphate <=> AMP + phosphoenolpyruvate + diphosphate (specificity is strictly restricted to adenine nucleotides); [Clostridium] symbiosum [Reeves 1971]
- ATP + pyruvate + phosphate <=> AMP + phosphoenolpyruvate + diphosphate (the enzyme forms phosphoenolpyruvate via two partial reactions: pyruvate phosphate dikinase + ATP + phosphate -> [pyruvate phosphate dikinase]-phosphate + AMP + diphosphate and [pyruvate phosphate dikinase]-phosphate + pyruvate -> phosphoenolpyruvate + pyruvate phosphate dikinase); [Clostridium] symbiosum [Wu 2013]
- ATP + pyruvate + phosphate <=> AMP + phosphoenolpyruvate + diphosphate (the enzyme is strictly and reversibly regulated by light); Spinacia oleracea [Chastain 2002]

References:
[Reeves 1971] Reeves, R.E. Pyruvate,phosphate dikinase from Bacteroides symbiosus (1971), Biochem. J., 125, 531-539.
[Reeves 1968] Reeves, R.E. A new enzyme with the glycolytic function of pyruvate kinase (1968), J. Biol. Chem., 243, 3202-3204.
[Saavedra Lira 1992] Saavedra Lira, E.; Robinson, O.; Perez Montfort, R. Partial nucleotide sequence of the enzyme pyruvate, orthophosphate dikinase of Entamoeba histolytica (1992), Arch. Med. Res., 23, 39-40.
[Hrdy 1993] Hrdy, I.; Mertens, E.; Nohynkova, E. Giardia intestinalis: detection and characterization of a pyruvate phosphate dikinase (1993), Exp. Parasitol., 76, 438-441.
[Nakamoto 1990] Nakamoto, H.; Edwards, G.E. Effect of magnesium, manganese and phosphate on catalysis of pyruvate, orthophosphate dikinase from maize (1990), Plant Physiol. Biochem., 28, 553-559.
[Salahas 1990] Salahas, G.; Manetas, Y.; Gavalas, N.A. Effects of glycerol on in vitro stability and regulatory activation /inactivation of pyruvate, orthophosphate dikinase of Zea mays (1990), Photosynth. Res., 26, 9-17.
[South 1975] South, D.J.; Reeves, R.E. Pyruvate, orthophosphate dikinase from Bacteroides symbiosus (1975), Methods Enzymol., 42C, 187-191.
[Benziman 1975] Benziman, M. Pyruvate, orthophosphate dikinase from Acetobacter xylinum (1975), Methods Enzymol., 42C, 192-199.
[Milner 1975] Milner, Y.; Michaels, G.; Wood, H.G. Pyruvate,phosphate dikinase from Bacteroides symbiosus and Propionibacterium shermanii (1975), Methods Enzymol., 42C, 199-212.
[Hatch 1975] Hatch, M.D.; Slack, C.R. Pyruvate, Pi dikinase from leaves (1975), Methods Enzymol., 42C, 212-219.
[Cooper 1974] Cooper, R.A.; Kornberg, H.L. Phosphoenolpyruvate synthetase and pyruvate, phosphate dikinase (1974), The Enzymes, 3rd Ed. (Boyer,P. D. , Ed. ), 10, 631-649.
[Goss 1982] Goss, N.H.; Wood, H.G. Covalent chemistry of pyruvate, orthophosphate dikinase (1982), Methods Enzymol., 87, 51-66.
[Yoshida 1978] Yoshida, H.; Wood, H.G. Crystalline pyruvate, phosphate dikinase from Bacteroides symbiosus. Modification of essential histidyl residues and bromopyruvate inactivation (1978), J. Biol. Chem., 253, 7650-7655.
[Michaels 1978] Michaels, G.; Milner, Y.; Moskovitz, B.R.; Wood, H.G. Pyruvate, phosphate dikinase. Metal cation requirements and inactivation of the enzyme by sulfhydryl agents (1978), J. Biol. Chem., 253, 7656-7661.
[Sugiyama 1973] Sugiyama, T. Purification, molecular, and catalytic properties of pyruvate phosphate dikinase from the maize leaf (1973), Biochemistry, 12, 2862-2868.
[Kluge 1971] Kluge, M.; Osmond, C.B. Pyruvate Pi dikinase in Crassulacean acid methabolism (1971), Naturwissenschaften, 58(8), 414-415.
[Meyer 1982] Meyer, A.O.; Kelly, G.J.; Latzko, E. Pyruvate orthophosphate dikinase from the immature grains of cereal grasses (1982), Plant Physiol., 69, 7-10.
[Shirahashi 1978] Shirahashi, K.; Hayakawa, S.; Sugiyama, T. Cold lability of pyruvate, orthophosphate dikinase in the maize leaf (1978), Plant Physiol., 62, 826-830.
[Schwitzguebel 1979] Schwitzguebel, J.P.; Ettlinger, L. Pyruvate, orthophosphate dikinase from Acetobacter aceti (1979), Arch. Microbiol., 122, 103-108.
[Jenkins 1985] Jenkins, C.L.D.; Hatch, M.D. Properties and reaction mechanism of C4 leaf pyruvate,Pi dikinase (1985), Arch. Biochem. Biophys., 239, 53-62.
[Moskovitz 1978] Moskovitz, B.R.; Wood, H.G. Requirement of monovalent cations for enolization of pyruvate by pyruvate, phosphate dikinase (1978), J. Biol. Chem., 253, 884-888.
[Michaels 1975] Michaels, G.; Milner, Y.; Reed, G.H. Magnetic resonance and kinetic studies of pyruvate, phosphate dikinase. Interaction of oxalate with the phosphorylated form of the enzyme (1975), Biochemistry, 14, 3213-3219.
[Sugiyama 1977] Sugiyama, T.; Iwaki, H. Purification and partial characterization of inactive pyruvate orthophosphate dikinase from dark-treated maize leaves (1977), Agric. Biol. Chem., 41, 1239-1244.
[Meyer 1978] Meyer, A.O.; Kelly, G.J.; Latzko, E. Pyruvate orthophosphate dikinase of immature wheat grains (1978), Plant Sci. Lett., 12, 35-40.
[Rosche 1990] Rosche, E.; Westhoff, P. Primary structure of pyruvate, orthophosphate dikinase in the dicotyledonous C4 plant Flaveria trinervia (1990), FEBS Lett., 273, 116-121.
[Ernst 1986] Ernst, S.M.; Budde, R.J.A.; Chollet, R. Partial purification and characterization of pyruvate, orthophosphate dikinase from Rhodospirillum rubrum (1986), J. Bacteriol., 165, 483-488.
[Nakamoto 1987] Nakamoto, H.; Edwards, G.E. Effect of adenine nucleotides on the reaction catalyzed by pyruvate,orthophosphate dikinase in maize (1987), Biochim. Biophys. Acta, 924, 360-368.
[Carroll 1994] Carroll, L.J.; Xu, Y.; Thrall, S.H.; Martin, B.M.; Dunaway-Mariano, D. Substrate binding domains in pyruvate phosphate dikinase (1994), Biochemistry, 33, 1134-1142.
[Xu 1995] Xu, Y.; McGuire, M.; Dunaway-Mariano, D.; Martin, B.M. Separate site catalysis by pyruvate phosphate dikinase as revealed by deletion mutants (1995), Biochemistry, 34, 2195-2202.
[Ohta 1997] Ohta, S.; Usami, S.; Ueki, J.; Kumashiro, T.; Komari, T.; Burnell, J.N. Identification of the amino acid residues responsible for cold tolerance in Flaveria brownii pyruvate,orthophosphate dikinase (1997), FEBS Lett., 403, 5-9.
[Osteras 1997] Osteras, M.; Driscoll, B.T.; Finan, T.M. Increased pyruvate orthophosphate dikinase activity results in an alternative gluconeogenic pathway in Rhizobium (Sinorhizobium) meliloti (1997), Microbiology, 143, 1639-1648.
[Saavedra-Lira 1998] Saavedra-Lira, E.; Ramirez-Silva, L.; Perez-Montfort, R. Expression and characterization of recombinant pyruvate phosphate dikinase from Entamoeba histolytica (1998), Biochim. Biophys. Acta, 1382, 47-54.
[Hiltpold 1999] Hiltpold, A.; Thomas, R.M.; Kohler, P. Purification and characterization of recombinant pyruvate phosphate dikinase from Giardia (1999), Mol. Biochem. Parasitol., 104, 157-169.
[Chastain 2000] Chastain, C.J.; Botschner, M.; Harrington, G.E.; Thompson, B.J.; Mills, S.E.; Sarath, G.; Chollet, R. Further analysis of maize C(4) pyruvate,orthophosphate dikinase phosphorylation by its bifunctional regulatory protein using selective substitutions of the regulatory Thr-456 and catalytic His-458 residues (2000), Arch. Biochem. Biophys., 375, 165-170.
[Ye 2001] Ye, D.; Wei, M.; McGuire, M.; Huang, K.; Kapadia, G.; Herzberg, O.; Martin, B.M.; Dunaway-Mariano, D. Investigation of the catalytic site within the ATP-grasp domain of Clostridium symbiosum pyruvate phosphate dikinase (2001), J. Biol. Chem., 276, 37630-37639.
[Chastain 2002] Chastain, C.J.; Fries, J.P.; Vogel, J.A.; Randklev, C.L.; Vossen, A.P.; Dittmer, S.K.; Watkins, E.E.; Fiedler, L.J.; Wacker, S.A.; Meinhover, K.C.; Sarath, G.; Chollet, R. Pyruvate,orthophosphate dikinase in leaves and chloroplasts of C(3) plants undergoes light-/dark-induced reversible phosphorylation (2002), Plant Physiol., 128, 1368-1378.
[Chastain 2003] Chastain, C.J.; Chollet, R. Regulation of pyruvate, orthophosphate dikinase by ADP-/Pi-dependent reversible phosphorylation in C3 and C4 plants (2003), Plant Physiol. Biochem., 41, 523-532.
[Nakanishi 2005] Nakanishi, T.; Nakatsu, T.; Matsuoka, M.; Sakata, K.; Kato, H. Crystal structures of pyruvate phosphate dikinase from maize revealed an alternative conformation in the swiveling-domain motion (2005), Biochemistry, 44, 1136-1144.
[Acosta 2004] Acosta, H.; Dubourdieu, M.; Quinones, W.; Caceres, A.; Bringaud, F.; Concepcion, J.L. Pyruvate phosphate dikinase and pyrophosphate metabolism in the glycosome of Trypanosoma cruzi epimastigotes (2004), Comp. Biochem. Physiol. B, 138, 347-356.
[Saavedra 2005] Saavedra, E.; Encalada, R.; Pineda, E.; Jasso-Chavez, R.; Moreno-Sanchez, R. Glycolysis in Entamoeba histolytica. Biochemical characterization of recombinant glycolytic enzymes and flux control analysis (2005), FEBS J., 272, 1767-1783.
[Haines 2005] Haines, D.S.; Burnell, J.N.; Doyle, J.R.; Llewellyn, L.E.; Motti, C.A.; Tapiolas, D.M. Translation of in vitro inhibition by marine natural products of the C4 acid cycle enzyme pyruvate Pi dikinase to in vivo C4 plant tissue death (2005), J. Agric. Food Chem., 53, 3856-3862.
[Varela-Gomez 2004] Varela-Gomez, M.; Moreno-Sanchez, R.; Pardo, J.P.; Perez-Montfort, R. Kinetic mechanism and metabolic role of pyruvate phosphate dikinase from Entamoeba histolytica (2004), J. Biol. Chem., 279, 54124-54130.
[Doyle 2005] Doyle, J.R.; Burnell, J.N.; Haines, D.S.; Llewellyn, L.E.; Motti, C.A.; Tapiolas, D.M. A rapid screening method to detect specific inhibitors of pyruvate orthophosphate dikinase as leads for C4 plant-selective herbicides (2005), J. Biomol. Screen., 10, 67-75.
[Kang 2005] Kang, H.G.; Park, S.; Matsuoka, M.; An, G. White-core endosperm floury endosperm-4 in rice is generated by knockout mutations in the C-type pyruvate orthophosphate dikinase gene (OsPPDKB) (2005), Plant J., 42, 901-911.
[Ohta 2004] Ohta, S.; Ishida, Y.; Usami, S. Expression of cold-tolerant pyruvate, orthophosphate dikinase cDNA, and heterotetramer formation in transgenic maize plants (2004), Transgenic Res., 13, 475-485.
[Motti 2007] Motti, C.A.; Bourne, D.G.; Burnell, J.N.; Doyle, J.R.; Haines, D.S.; Liptrot, C.H.; Llewellyn, L.E.; Ludke, S.; Muirhead, A.; Tapiolas, D.M. Screening marine fungi for inhibitors of the C4 plant enzyme pyruvate phosphate dikinase: unguinol as a potential novel herbicide candidate (2007), Appl. Environ. Microbiol., 73, 1921-1927.
[Lin 2006] Lin, Y.; Lusin, J.D.; Ye, D.; Dunaway-Mariano, D.; Ames, J.B. Examination of the structure, stability, and catalytic potential in the engineered phosphoryl carrier domain of pyruvate phosphate dikinase (2006), Biochemistry, 45, 1702-1711.
[Slamovits 2006] Slamovits, C.H.; Keeling, P.J. Pyruvate-phosphate dikinase of oxymonads and parabasalia and the evolution of pyrophosphate-dependent glycolysis in anaerobic eukaryotes (2006), Eukaryot. Cell, 5, 148-154.
[Stephen 2008] Stephen, P.; Vijayan, R.; Bhat, A.; Subbarao, N.; Bamezai, R.N. Molecular modeling on pyruvate phosphate dikinase of Entamoeba histolytica and in silico virtual screening for novel inhibitors (2008), J. Comput. Aided Mol. Des., 22, 647-660.
[Ohta 2006] Ohta, S.; Ishida, Y.; Usami, S. High-level expression of cold-tolerant pyruvate, orthophosphate dikinase from a genomic clone with site-directed mutations in transgenic maize (2006), Mol. Breed., 18, 29-38.
[Tjaden 2006] Tjaden, B.; Plagens, A.; Doerr, C.; Siebers, B.; Hensel, R. Phosphoenolpyruvate synthetase and pyruvate, phosphate dikinase of Thermoproteus tenax: key pieces in the puzzle of archaeal carbohydrate metabolism (2006), Mol. Microbiol., 60, 287-298.
[Mechin 2007] Mechin, V.; Thevenot, C.; Le Guilloux, M.; Prioul, J.L.; Damerval, C. Developmental analysis of maize endosperm proteome suggests a pivotal role for pyruvate orthophosphate dikinase (2007), Plant Physiol., 143, 1203-1219.
[Chastain 2006] Chastain, C.J.; Heck, J.W.; Colquhoun, T.A.; Voge, D.G.; Gu, X.Y. Posttranslational regulation of pyruvate, orthophosphate dikinase in developing rice (Oryza sativa) seeds (2006), Planta, 224, 924-934.
[Arakawa 2008] Arakawa, H.; Karasawa, K.; Munakata, E.; Obinata, R.; Maeda, M.; Suzuki, S.; Kamahori, M.; Kambara, H. Development of bioluminescent pyrophosphate assay using pyruvate phosphate dikinase and its application to single-nucleotide polymorphism analysis (2008), Anal. Biochem., 379, 86-90.
[Feng 2008] Feng, X.M.; Cao, L.J.; Adam, R.D.; Zhang, X.C.; Lu, S.Q. The catalyzing role of PPDK in Giardia lamblia (2008), Biochem. Biophys. Res. Commun., 367, 394-398.
[Lim 2007] Lim, K.; Read, R.J.; Chen, C.C.; Tempczyk, A.; Wei, M.; Ye, D.; Wu, C.; Dunaway-Mariano, D.; Herzberg, O. Swiveling domain mechanism in pyruvate phosphate dikinase (2007), Biochemistry, 46, 14845-14853.
[Prioul 2008] Prioul, J.L.; Mechin, V.; Damerval, C. Molecular and biochemical mechanisms in maize endosperm development: The role of pyruvate-Pi-dikinase and Opaque-2 in the control of C/N ratio (2008), C. R. Biol., 331, 772-779.
[Raverdy 2008] Raverdy, S.; Foster, J.M.; Roopenian, E.; Carlow, C.K. The Wolbachia endosymbiont of Brugia malayi has an active pyruvate phosphate dikinase (2008), Mol. Biochem. Parasitol., 160, 163-166.
[Chastain 2008] Chastain, C.J.; Xu, W.; Parsley, K.; Sarath, G.; Hibberd, J.M.; Chollet, R. The pyruvate, orthophosphate dikinase regulatory proteins of Arabidopsis possess a novel, unprecedented Ser/Thr protein kinase primary structure (2008), Plant J., 53, 854-863.
[Wang 2008] Wang, D.; Portis, A.R.; Moose, S.P.; Long, S.P. Cool C4 photosynthesis: pyruvate pi dikinase expression and activity corresponds to the exceptional cold tolerance of carbon assimilation in Miscanthus x giganteus (2008), Plant Physiol., 148, 557-567.
[Swingley 2007] Swingley, W.D.; Sadekar, S.; Mastrian, S.D.; Matthies, H.J.; Hao J.; Ramos, H.; Acharya, C.R.; Conrad, A.L.; Taylor, H.L.; Dejesa, L.C.; Shah, M.K.; O'huallachain, M.E.; Lince, M.T.; Blankenship, R.E.; Beatty, J.T.; Touchman, J.W. The complete genome sequence of Roseobacter denitrificans reveals a mixotrophic rather than photosynthetic metabolism (2007), J. Bacteriol., 189, 683-690.
[Yoshino 2009] Yoshino, T.; Nishimura, T.; Mori, T.; Suzuki, S.; Kambara, H.; Takeyama, H.; Matsunaga, T. Nano-sized bacterial magnetic particles displaying pyruvate phosphate dikinase for pyrosequencing (2009), Biotechnol. Bioeng., 103, 130-137.
[Chastain 2011] Chastain, C.J.; Failing, C.J.; Manandhar, L.; Zimmerman, M.A.; Lakner, M.M.; Nguyen, T.H. Functional evolution of C4 pyruvate, orthophosphate dikinase (2011), J. Exp. Bot., 62, 3083-3091.
[Taylor 2010] Taylor, L.; Nunes-Nesi, A.; Parsley, K.; Leiss, A.; Leach, G.; Coates, S.; Wingler, A.; Fernie, A.R.; Hibberd, J.M. Cytosolic pyruvate,orthophosphate dikinase functions in nitrogen remobilization during leaf senescence and limits individual seed growth and nitrogen content (2010), Plant J., 62, 641-652.
[Astley 2011] Astley, H.; Parsley, K.; Aubry, S.; Chastain, C.; Burnell, J.; Webb, M.; Hibberd, J. The pyruvate, orthophosphate dikinase regulatory proteins of Arabidopsis are both bifunctional and interact with the catalytic and nucleotide-binding domains of pyruvate, orthophosphate dikinase (2011), Plant J., 68, 1070-1080.
[Trejo-Tellez 2010] Trejo-Tellez, L.; Stenzel, R.; Gomez-Merino, F.; Schmitt, J. Transgenic tobacco plants overexpressing pyruvate phosphate dikinase increase exudation of organic acids and decrease accumulation of aluminum in the roots (2010), Plant Soil, 326, 187-198.
[Appanna 2016] Appanna, V.P.; Alhasawi, A.A.; Auger, C.; Thomas, S.C.; Appanna, V.D. Phospho-transfer networks and ATP homeostasis in response to an ineffective electron transport chain in Pseudomonas fluorescens (2016), Arch. Biochem. Biophys., 606, 26-33.
[Feng 2014] Feng, X.; Yang, C.; Zheng, W.; Wen, J. Structural and evolutionary characteristics of pyruvate phosphate dikinase in Giardia lamblia and other amitochondriate protozoa (2014), Chin. Med. Sci., 127, 4097-4103.
[Alhasawi 2016] Alhasawi, A.; Thomas, S.C.; Appanna, V.D. Metabolic networks to generate pyruvate, PEP and ATP from glycerol in Pseudomonas fluorescens (2016), Enzyme Microb. Technol., 85, 51-56.
[Rivero 2016] Rivero, L.A.; Concepcion, J.L.; Quintero-Troconis, E.; Quinones, W.; Michels, P.A.; Acosta, H. Trypanosoma evansi contains two auxiliary enzymes of glycolytic metabolism: phosphoenolpyruvate carboxykinase and pyruvate phosphate dikinase (2016), Exp. Parasitol., 165, 7-15.
[Gonzalez-Marcano 2016] Gonzalez-Marcano, E.; Acosta, H.; Mijares, A.; Concepcion, J.L. Kinetic and molecular characterization of the pyruvate phosphate dikinase from Trypanosoma cruzi (2016), Exp. Parasitol., 165, 81-87.
[Zuniga-Ripa 2014] Zuniga-Ripa, A.; Barbier, T.; Conde-Alvarez, R.; Martinez-Gomez, E.; Palacios-Chaves, L.; Gil-Ramirez, Y.; Grillo, M.J.; Letesson, J.J.; Iriarte, M.; Moriyon, I. Brucella abortus depends on pyruvate phosphate dikinase and malic enzyme but not on Fbp and GlpX fructose-1,6-bisphosphatases for full virulence in laboratory models (2014), J. Bacteriol., 196, 3045-3057.
[Deramchia 2014] Deramchia, K.; Morand, P.; Biran, M.; Millerioux, Y.; Mazet, M.; Wargnies, M.; Franconi, J.M.; Bringaud, F. Contribution of pyruvate phosphate dikinase in the maintenance of the glycosomal ATP/ADP balance in the Trypanosoma brucei procyclic form (2014), J. Biol. Chem., 289, 17365-17378.
[Wu 2013] Wu, C.; Dunaway-Mariano, D.; Mariano, P. Design, synthesis, and evaluation of inhibitors of pyruvate phosphate dikinase (2013), J. Org. Chem., 78, 1910-1922.
[Wang 2015] Wang, Z.M.; Li, H.X.; Liu, X.F.; He, Y.; Zeng, H.L. Reduction of pyruvate orthophosphate dikinase activity is associated with high temperature-induced chalkiness in rice grains (2015), Plant Physiol. Biochem., 89, 76-84.
[Chen 2014] Chen, Y.B.; Lu, T.C.; Wang, H.X.; Shen, J.; Bu, T.T.; Chao, Q.; Gao, Z.F.; Zhu, X.G.; Wang, Y.F.; Wang, B.C. Posttranslational modification of maize chloroplast pyruvate orthophosphate dikinase reveals the precise regulatory mechanism of its enzymatic activity (2014), Plant Physiol., 165, 534-549.
[Jiang 2016] Jiang, L.; Chen, Y.B.; Zheng, J.; Chen, Z.; Liu, Y.; Tao, Y.; Wu, W.; Chen, Z.; Wang, B.C. Structural basis of reversible phosphorylation by maize pyruvate orthophosphate dikinase regulatory protein (2016), Plant Physiol., 170, 732-741.
[Zhang 2014] Zhang, H.; Xu, W.; Wang, H.; Hu, L.; Li, Y.; Qi, X.; Zhang, L.; Li, C.; Hua, X. Pyramiding expression of maize genes encoding phosphoenolpyruvate carboxylase (PEPC) and pyruvate orthophosphate dikinase (PPDK) synergistically improve the photosynthetic characteristics of transgenic wheat (2014), Protoplasma, 251, 1163-1173.
[Wang 2018] Wang, H.; Liu, C.; Ma, P.; Lu, C.; Li, K.; Wang, W. Functional characterization of cytosolic pyruvate phosphate dikinase gene (MecyPPDK) and promoter (mecyPPDKP) of cassava in response to abiotic stress in transgenic tobacco (2018), Crop Sci., 58, 2002-2009 .
[Minges 2017a] Minges, A.; Groth, G. Small-molecule inhibition of pyruvate phosphate dikinase targeting the nucleotide binding site (2017), PLoS ONE, 12, e0181139 .
[Minges 2017b] Minges, A.; Hoeppner, A.; Groth, G. Trapped intermediate state of plant pyruvate phosphate dikinase indicates substeps in catalytic swiveling domain mechanism (2017), Protein Sci., 26, 1667-1673 .
[Minges 2017c] Minges, A.; Ciupka, D.; Winkler, C.; Hoeppner, A.; Gohlke, H.; Groth, G. Structural intermediates and directionality of the swiveling motion of pyruvate phosphate dikinase (2017), Sci. Rep., 7, 45389 .